poly(A) polymerase
KEGG ortholog K14376
Symbol: PAP
EC: 2.7.7.19

Pathways
mRNA surveillance pathway (map03015)

Functional classification
KEGG Orthology (KO) > Brite Hierarchies > Protein families: genetic information processing > Messenger RNA biogenesis
Enzymes > 2. Transferases > 2.7  Transferring phosphorus-containing groups > 2.7.7  Nucleotidyltransferases > 2.7.7.19  polynucleotide adenylyltransferase
Messenger RNA biogenesis > Eukaryotic type > mRNA processing factors > 3' end processing > Poly(A) addition factors

Genes in model organisms
Homo sapiens (human): PAPOLA, PAPOLB, PAPOLG
Mus musculus (house mouse): Papola, Papolg, Papolb
Drosophila melanogaster (fruit fly): hrg
Caenorhabditis elegans (nematode): pap-3, pap-2, pap-1
Saccharomyces cerevisiae (budding yeast): PAP1
Arabidopsis thaliana (thale cress): PAPS1, PAPS2, PAPS3, nPAP
Rattus norvegicus (rat): Papolb, Papolg, Papola
Danio rerio (zebrafish): papolg, papola
Schizosaccharomyces pombe (fission yeast): pla1
Oryza sativa japonica (Japanese rice): 107275815, 4328790, 4340886, 4344356, 9268632, 9272301

Cross-references
GO: 0004652

References
Topalian SL et al. Identification and functional characterization of neo-poly(A) polymerase, an RNA processing enzyme overexpressed in human tumors. Mol Cell Biol 21:5614-23 (2001) doi:10.1128/MCB.21.16.5614-5623.2001
